enabled by BSC2 Scer
GO-CAM causal activity model. Organism: Saccharomyces cerevisiae S288C.

Steps, upstream to downstream:
1. activity of TLD1 [PMID 37889293]
   is causally upstream of or within step 2 (lipid catabolic process) [PMID 37889293]
2. lipid catabolic process
   occurs in: lipid droplet [PMID 37889293]
Other statements:
- TLD1 (active in lipid droplet) [PMID 37889293]

Gene products: TLD1